PNMA2: innate immunity interactions
Curated in InnateDB. Organism: Homo sapiens.

- BYSL interacts with PNMA2 (physical association). two hybrid, PMID 25416956